A KEGG ortholog group

[Functional classification]
KEGG Orthology (KO) > Not Included in Pathway or Brite > Unclassified: genetic information processing > Viral proteins

This ortholog is Chlorovirus glycosyl transferase.
KEGG ortholog K27993
